MNXR129899: reaction in the MetaNetX namespace

Reaction: SSKQ-N-(2,4-dinitrophenyl)ethylenediamine (MNXM162280) + 2-Aminobenzoyl-KHR (MNXM165743) = 2-Aminobenzoyl-KHRSSKQ-N-(2,4-dinitrophenyl)ethylenediamine (MNXM165744) + H2O (WATER)
Not balanced or not checked.
Compounds:
- SSKQ-N-(2,4-dinitrophenyl)ethylenediamine (MNXM162280; sabiorkM:25604)
- 2-Aminobenzoyl-KHR (MNXM165743; sabiorkM:25658)
- 2-Aminobenzoyl-KHRSSKQ-N-(2,4-dinitrophenyl)ethylenediamine (MNXM165744; sabiorkM:25606)
- H2O (WATER; mnx:WATER), H2O, charge 0, SMILES [H]O[H]
EC numbers: 3.4.21

The same reaction in each source database:
- SABIO-RK 10633: H2O + 2-Aminobenzoyl-KHRSSKQ-N-(2,4-dinitrophenyl)ethylenediamine = SSKQ-N-(2,4-dinitrophenyl)ethylenediamine + 2-Aminobenzoyl-KHR
